Abcc9 (ATP-binding cassette, sub-family C member 9)
Mus musculus, PhosphoSitePlus regulatory sites

Protein type: Channel, potassium; Membrane protein, integral; Membrane protein, multi-pass; Transporter; Transporter, ABC family
UniProt: P70170

Modified sites with a known effect (4):
- T633 phosphorylation: FESCKKHtGVQSKPI | function: activity, induced | PMID 15087422
- S1351 phosphorylation: RTGSGKSsLSLAFFR | domain ABC_tran | function: activity, induced | PMID 17596331
- S1387 phosphorylation: HTLRSRLsIILQDPI | domain ABC_tran | function: activity, induced; protein conformation | note: Molecular modeling shows phosphorylated S1387 interacts with Y506 and R1462 leading to channel activation. | PMID 17596331; 18198173
- S1465 phosphorylation: RAFVRKSsILIMDEA | domain ABC_tran | function: activity, induced | PMID 15087422
